3,4-diacetyl-alpha-L-Fuc-(1->2)-beta-D-Gal-(1->3)-alpha-D-GalNAc-(1->3)-alpha-D-GalNAc-PP-Und (cpd47195) in ModelSEED biochemistry

formula C87H140N2O28P2, charge -2, mass 1724.007; SMILES CC(=O)N[C@H]1[C@@H](OP(=O)([O-])OP(=O)([O-])OC/C=C(/C)CC/C=C(/C)CC/C=C(/C)CC/C=C(/C)CC/C=C(/C)CC/C=C(/C)CC/C=C(/C)CC/C=C(/C)CC/C=C(/C)CC/C=C(/C)CCC=C(C)C)O[C@H](CO)[C@H](O)[C@@H]1O[C@H]1O[C@H](CO)[C@H](O)[C@H](O[C@@H]2O[C@H](CO)[C@H](O)[C@H](O)[C@H]2O[C@@H]2O[C@@H](C)[C@@H](OC(C)=O)[C@@H](OC(C)=O)[C@@H]2O)[C@H]1NC(C)=O; InChIKey NIGLNBGSOKVDEN-HYZMDDKQSA-L

Synonyms: 3,4-diacetyl-alpha-L-fucopyranosyl-(1->2)-beta-D-galactopyranosyl-(1->3)-N-acetyl-alpha-D-galactosaminyl-(1->3)-N-acetyl-alpha-D-galactosaminyl-diphospho-ditrans,octacis-undecaprenol

MetaCyc CPD-24143

Formed in:
- H+ [outside] + 3,4-diacetyl-alpha-L-Fuc-(1->2)-beta-D-Gal-(1->3)-alpha-D-GalNAc-(1->3)-alpha-D-GalNAc-PP-Und [inside] <=> H+ [inside] + 3,4-diacetyl-alpha-L-Fuc-(1->2)-beta-D-Gal-(1->3)-alpha-D-GalNAc-(1->3)-alpha-D-GalNAc-PP-Und [outside] (rxn59359)
- 2 Acetyl-CoA + alpha-L-Fuc-(1->2)-beta-D-Gal-(1->3)-alpha-D-GalNAc-(1->3)-alpha-D-GalNAc-diphospho-ditrans,octacis-undecaprenol <=> 2 CoA + 3,4-diacetyl-alpha-L-Fuc-(1->2)-beta-D-Gal-(1->3)-alpha-D-GalNAc-(1->3)-alpha-D-GalNAc-PP-Und (rxn60303)
Consumed in:
- 2 3,4-diacetyl-alpha-L-Fuc-(1->2)-beta-D-Gal-(1->3)-alpha-D-GalNAc-(1->3)-alpha-D-GalNAc-PP-Und <=> H+ + Bactoprenyl diphosphate + Escherichia coli serotype O:127 O antigen (rxn57407)